L-tryptophan biosynthesis in Schizosaccharomyces pombe (strain 972 / ATCC 24843) (Fission yeast)

Class: Amino-acid biosynthesis

Sub-pathway: L-tryptophan from chorismate
Step 1 of 5: Multifunctional tryptophan biosynthesis protein, gene trp1, UniProt Q92370, EC 4.1.3.27, 4.1.1.48, 5.3.1.24
  N-(5-phospho-beta-D-ribosyl)anthranilate = 1-(2-carboxyphenylamino)-1-deoxy-D-ribulose 5-phosphate [RHEA:21540]
  1-(2-carboxyphenylamino)-1-deoxy-D-ribulose 5-phosphate + H(+) = (1S,2R)-1-C-(indol-3-yl)glycerol 3-phosphate + CO2 + H2O [RHEA:23476]
  chorismate + L-glutamine = anthranilate + pyruvate + L-glutamate + H(+) [RHEA:21732]
  Function: Trifunctional enzyme bearing the Gln amidotransferase (GATase) domain of anthranilate synthase, indole-glycerolphosphate synthase, and phosphoribosylanthranilate isomerase activities.
Step 1 of 5: Probable anthranilate synthase component 1, gene trp3, UniProt O94582, EC 4.1.3.27
  chorismate + L-glutamine = anthranilate + pyruvate + L-glutamate + H(+) [RHEA:21732]
  Cofactors: Mg(2+)
Step 2 of 5: Anthranilate phosphoribosyltransferase, gene trp4, UniProt O60122, EC 2.4.2.18
  N-(5-phospho-beta-D-ribosyl)anthranilate + diphosphate = 5-phospho-alpha-D-ribose 1-diphosphate + anthranilate [RHEA:11768]
Step 3 of 5: Multifunctional tryptophan biosynthesis protein, gene trp1, UniProt Q92370, EC 4.1.3.27, 4.1.1.48, 5.3.1.24
  N-(5-phospho-beta-D-ribosyl)anthranilate = 1-(2-carboxyphenylamino)-1-deoxy-D-ribulose 5-phosphate [RHEA:21540]
  1-(2-carboxyphenylamino)-1-deoxy-D-ribulose 5-phosphate + H(+) = (1S,2R)-1-C-(indol-3-yl)glycerol 3-phosphate + CO2 + H2O [RHEA:23476]
  chorismate + L-glutamine = anthranilate + pyruvate + L-glutamate + H(+) [RHEA:21732]
Step 4 of 5: Multifunctional tryptophan biosynthesis protein, gene trp1, UniProt Q92370, EC 4.1.3.27, 4.1.1.48, 5.3.1.24
  N-(5-phospho-beta-D-ribosyl)anthranilate = 1-(2-carboxyphenylamino)-1-deoxy-D-ribulose 5-phosphate [RHEA:21540]
  1-(2-carboxyphenylamino)-1-deoxy-D-ribulose 5-phosphate + H(+) = (1S,2R)-1-C-(indol-3-yl)glycerol 3-phosphate + CO2 + H2O [RHEA:23476]
  chorismate + L-glutamine = anthranilate + pyruvate + L-glutamate + H(+) [RHEA:21732]
Step 5 of 5: Tryptophan synthase, gene trp2, UniProt O13831, EC 4.2.1.20
  (1S,2R)-1-C-(indol-3-yl)glycerol 3-phosphate + L-serine = D-glyceraldehyde 3-phosphate + L-tryptophan + H2O [RHEA:10532]
  Cofactors: pyridoxal 5'-phosphate
